SUV39H2: innate immunity interactions
Curated in InnateDB. Organism: Homo sapiens.

- PLCG1 interacts with SUV39H2 (physical association). peptide array, PMID 17474147